Reaction: NADH + H(+) + 3-chlorobenzoate + O2 = NAD(+) + 3-chloro-3,5-cyclohexadiene-l,2-diol-1-carboxylate
Mass and charge balanced.

The same reaction in each source database:
- MetaCyc: 3-chlorobenzoate + NADH + H+ + dioxygen => 3-chloro-3,5-cyclohexadiene-l,2-diol-1-carboxylate + NAD+
- ModelSEED: NADH + O2 + H+ + 3-chlorobenzoate = NAD + 3-chloro-3,5-cyclohexadiene-l,2-diol-1-carboxylate

Names: 3-chlorobenzoate 1,2-dioxygenase; 3-chlorobenzoic hydroxylase; 3-chlorobenzoate hydroxylase; RXN-9871.c
EC numbers: 1.14.12; 1.14.12.-
Source identifiers: MetaCyc RXN-9871, ModelSEED rxn25900
MetaNetX MNXR123042
